Pla2g16 (Phospholipase A and acyltransferase 3, P53817), Rattus norvegicus

Lipid metabolism enzyme curated in SwissLipids (SLP:000001906). Curated reactions: 11.

1. 1,2-dihexadecanoyl-sn-glycero-3-phosphocholine + H2O => 1-hexadecanoyl-sn-glycero-3-phosphocholine + hexadecanoate + H+ (RHEA:41224)
2. 1,2-dihexadecanoyl-sn-glycero-3-phosphocholine + H2O => H+ + hexadecanoate + 2-hexadecanoyl-sn-glycero-3-phosphocholine (RHEA:40488)
3. 1-hexadecanoyl-2-(9Z-octadecenoyl)-sn-glycero-3-phosphocholine + H2O => 2-(9Z-octadecenoyl)-sn-glycero-3-phosphocholine + hexadecanoate + H+ (RHEA:38784)
4. 1-hexadecanoyl-2-(9Z-octadecenoyl)-sn-glycero-3-phosphocholine + H2O => (9Z)-octadecenoate + H+ + 1-hexadecanoyl-sn-glycero-3-phosphocholine (RHEA:38780)
5. 1-hexadecanoyl-2-(5Z,8Z,11Z,14Z-eicosatetraenoyl)-sn-glycero-3-phosphocholine + H2O => 2-(5Z,8Z,11Z,14Z-eicosatetraenoyl)-sn-glycero-3-phosphocholine + hexadecanoate + H+ (RHEA:40572)
6. 1-hexadecanoyl-2-(5Z,8Z,11Z,14Z-eicosatetraenoyl)-sn-glycero-3-phosphocholine + H2O => 1-hexadecanoyl-sn-glycero-3-phosphocholine + H+ + (5Z,8Z,11Z,14Z)-eicosatetraenoate (RHEA:40428)
7. 1-hexadecanoyl-2-(9Z,12Z-octadecadienoyl)-sn-glycero-3-phosphoethanolamine + H2O => 2-(9Z,12Z-octadecadienoyl)-sn-glycero-3-phosphoethanolamine + H+ + hexadecanoate (RHEA:45165)
8. H2O + 1-hexadecanoyl-2-(9Z,12Z-octadecadienoyl)-sn-glycero-3-phosphoethanolamine => 1-hexadecanoyl-sn-glycero-3-phosphoethanolamine + (9Z,12Z)-octadecadienoate + H+ (RHEA:40816)
9. H2O + 1-hexadecanoyl-2-(5Z,8Z,11Z,14Z-eicosatetraenoyl)-sn-glycero-3-phosphoethanolamine => hexadecanoate + H+ + 2-(5Z,8Z,11Z,14Z-eicosatetraenoyl)-sn-glycero-3-phosphoethanolamine (RHEA:41349)
10. 1-hexadecanoyl-2-(5Z,8Z,11Z,14Z-eicosatetraenoyl)-sn-glycero-3-phosphoethanolamine + H2O => H+ + (5Z,8Z,11Z,14Z)-eicosatetraenoate + 1-hexadecanoyl-sn-glycero-3-phosphoethanolamine (RHEA:40432)
11. 1,2-dihexadecanoyl-sn-glycero-3-phosphocholine + 1,2-di-(9Z-octadecenoyl)-sn-glycero-3-phosphoethanolamine => Lysophosphatidylcholine (16:0) + H+ + 1,2-di(9Z-octadecenoyl)-sn-glycero-3-phospho-(N-hexadecanoyl)-ethanolamine (RHEA:41361)